Pathway: betaine biosynthesis via choline pathway
Organism: Rattus norvegicus (Rat)

Class: Amine and polyamine biosynthesis

Sub-pathway: betaine aldehyde from choline (cytochrome c reductase route)
Step 1 of 1: Choline dehydrogenase, mitochondrial, gene Chdh, UniProt Q6UPE0, EC 1.1.99.1
  choline + A => betaine aldehyde + AH2 [RHEA:17433] PMID:12951056
  Cofactors: FAD
  Location: Mitochondrion inner membrane. Mitochondrion outer membrane

Sub-pathway: betaine from betaine aldehyde
Step 1 of 1: Alpha-aminoadipic semialdehyde dehydrogenase, gene Aldh7a1, UniProt Q64057, EC 1.2.1.31, 1.2.1.3, 1.2.1.8
  nonanal + NAD(+) + H2O => nonanoate + NADH + 2 H(+) [RHEA:69759]
  (S)-2-amino-6-oxohexanoate + NAD(+) + H2O => L-2-aminoadipate + NADH + 2 H(+) [RHEA:12308]
  betaine aldehyde + NAD(+) + H2O => glycine betaine + NADH + 2 H(+) [RHEA:15305]
  an aldehyde + NAD(+) + H2O => a carboxylate + NADH + 2 H(+) [RHEA:16185]
  hexanal + NAD(+) + H2O => hexanoate + NADH + 2 H(+) [RHEA:67276]
  octanal + NAD(+) + H2O => octanoate + NADH + 2 H(+) [RHEA:44100]
  (E)-non-2-enal + NAD(+) + H2O => (E)-non-2-enoate + NADH + 2 H(+) [RHEA:69767]
  (E)-4-hydroxynon-2-enal + NAD(+) + H2O => (E)-4-hydroxynon-2-enoate + NADH + 2 H(+) [RHEA:67248]
  malonaldehyde + NAD(+) + H2O => 3-oxopropanoate + NADH + 2 H(+) [RHEA:67252]
  Location: Mitochondrion. Cytoplasm, cytosol. Cell membrane. Golgi apparatus membrane. Nucleus
  Evidence for the pathway: by similarity
